3-dehydro-glucose-6-phosphate--glutamate transaminase
Rhea reaction RHEA:37551

Enzyme classification: EC 2.6.1.104, 3-dehydro-glucose-6-phosphate--glutamate transaminase
Equation: 3-dehydro-D-glucose 6-phosphate + L-glutamate = D-kanosamine 6-phosphate + 2-oxoglutarate
Left side:
- 3-dehydro-D-glucose 6-phosphate [3-dehydro-D-glucose-6-phosphate(2−)]: CHEBI:75052; formula C6H9O9P, charge -2; SMILES O=C1[C@@H](O)C(O)O[C@H](COP(=O)([O-])[O-])[C@H]1O
- L-glutamate [L-glutamate(1−)]: CHEBI:29985; formula C5H8NO4, charge -1; SMILES [NH3+][C@@H](CCC(=O)[O-])C(=O)[O-]
Right side:
- D-kanosamine 6-phosphate [3-amino-3-deoxy-6-O-phosphono-D-glucopyranose(1−)]: CHEBI:72748; formula C6H13NO8P, charge -1; SMILES [NH3+][C@H]1[C@H](O)[C@@H](COP(=O)([O-])[O-])OC(O)[C@@H]1O
- 2-oxoglutarate [2-oxoglutarate(2−)]: CHEBI:16810; formula C5H4O5, charge -2; SMILES O=C([O-])CCC(=O)C(=O)[O-]
Reaction SMILES (left to right): O=C1[C@@H](O)C(O)O[C@H](COP(=O)([O-])[O-])[C@H]1O.[NH3+][C@@H](CCC(=O)[O-])C(=O)[O-]>>[NH3+][C@H]1[C@H](O)[C@@H](COP(=O)([O-])[O-])OC(O)[C@@H]1O.O=C([O-])CCC(=O)C(=O)[O-]
Status: approved, chemically balanced.
Cross-references: KEGG R10698; MetaCyc RXN8J2-137

Enzymes curated in Swiss-Prot (1 proteins, 1 organisms):
- Bacillus subtilis (strain 168): ntdA, 3-oxo-glucose-6-phosphate:glutamate aminotransferase (O07566; experimental; PMID:23586652)

Literature: PMID:19342798, PMID:23586652
